Pathway: galactarate degradation
Organism: Escherichia coli (strain UTI89 / UPEC)

Class: Carbohydrate acid metabolism

Sub-pathway: D-glycerate from galactarate
Step 2 of 3: 5-keto-4-deoxy-D-glucarate aldolase, gene garL (UTI89_C3557), UniProt Q1R6L1, EC 4.1.2.20
  5-dehydro-4-deoxy-D-glucarate = 2-hydroxy-3-oxopropanoate + pyruvate [RHEA:27726]
  2-dehydro-3-deoxy-D-glucarate = 2-hydroxy-3-oxopropanoate + pyruvate [RHEA:10268]
  Cofactors: Mg(2+)
  Function: Catalyzes the reversible retro-aldol cleavage of both 5-keto-4-deoxy-D-glucarate and 2-keto-3-deoxy-D-glucarate to pyruvate and tartronic semialdehyde.
  Evidence for the pathway: by sequence model
